Infectious Bronchitis Virus Nsp14 Degrades JAK1 to Inhibit the JAK-STAT Signaling Pathway in HD11 Cells
Infectious Bronchitis Virus Nsp14 Degrades JAK1 to Inhibit the JAK-STAT Signaling Pathway in HD11 Cells. Peng Ma, et al. Viruses. 2022 May;14(5):1045. PMC9146749, F7

IBV Nsp14 inhibited the JAK-STAT signaling pathway. IBV Nsp14 antagonized the chIFN-γ-mediated antiviral response, which targeted chJAK1 degradation and blocked chSTAT1 nuclear translocation to inhibit the JAK-STAT signaling pathway.

Text mining of the figure suggests these Homo sapiens genes: JAK1, STAT1, JAK2
Text mining of the figure suggests these Mus musculus genes: Jak1, Stat1, Jak2
